Organism: Homo sapiens
Source: Lambert2018, tfcat annot

Members (46):
1. BAG1, BCL3, COPS2, CTBP2, DDX3X, DRAP1, FHL2, FOSB, FUS, GADD45A, GATA6, HDAC2, HHEX, ITGB3BP, MAFB, PAX3, PCBD1, PHB2, PIAS1, PIAS3, PIAS4, PIN1, PRRX1, RAX, RBBP7, RFXAP, RPL7, RPL7A, RUNX1T1, SAFB, SERTAD2, SETDB1, SIN3B, SNURF, TAF1L, TAF4B, TDG, TLE1, TLE5, TLE6, TRAF4, TRIM28, TRIP11, TRRAP, WWTR1, ZNF423

Category: TF Binding: TF co-factor binding;TF Gene;TF PPI